Text mining of the figure suggests these Homo sapiens genes: DIABLO, CFLAR, TRADD, FAS, FADD

Caption: The Intrinsic and extrinsic apoptotic pathways: The intrinsic, or mitochondrial, pathway is initiated from within the cell in response to DNA damage, loss of cell-survival factors and severe cell stress. Damaged mitochondria release proteins, such as SMAC (second mitochondria-derived activator of caspase)/Diablo, which counteract the effect of IAPs (inhibitor of apoptosis proteins), which normally bind and prevent activation of caspase-3. The extrinsic pathway begins outside the cell through activation of pro-apoptotic receptors on the cell surface. Ligand binding causes Death receptors to cluster and form a death-inducing signaling complex (DISC). This complex activates caspase-8, which activates downstream caspases-3 and -7, committing the cell to apoptosis. Cellular stress induced apoptosis occurs by a mechanism that involves altering mitochondrial permeability and subsequent cytochrome c release and formation of the apoptosome, which activates caspase-9. Activated caspase-9 then cleaves caspase-3 resulting in downstream events involved in cell death. Release of cytochrome c is regulated by Bcl-2 family proteins. The released cytochrome c binds to apoptotic protease activating factor-1 (APAF1) and activates caspase-9 [].
Paper: Abnormalities in Alternative Splicing of Apoptotic Genes and Cardiovascular Diseases. Zodwa Dlamini, et al. Int J Mol Sci. 2015 Nov;16(11):27171-27190. PMC4661875, F2
Pathway figure: Intrinsic and extrinsic apoptotic pathways: The intrinsic, or mitochondrial, pathway is initiated from within the cell in response to DNA damage, loss of cell-survival factors and severe cell stress
